# pyrrole-2-carboxylate carboxy-lyase
KEGG reaction R09795

Equation
Pyrrole-2-carboxylate + H2O <=> Pyrrole + HCO3-

Compounds
H2O (C00001, H2O)
HCO3- (C00288, HCO3)
Pyrrole-2-carboxylate (C05942, C5H5NO2)
Pyrrole (C19907, C4H5N)

Substrate-product pairs
Pyrrole-2-carboxylate / Pyrrole (RC02657)

Enzymes
pyrrole-2-carboxylate decarboxylase (EC 4.1.1.93)

Cross-references
RHEA: 31382
